WAPL (wings apart-like homolog (Drosophila))
Signalling relations curated in SPIKE. Organism: Homo sapiens.

- Upstream: ATM regulates (effect not stated) WAPL by phosphorylation
- Upstream: ATR regulates (effect not stated) WAPL by phosphorylation. QIN [Mu 2007, PMID 17478428]
- Downstream: WAPL inhibits (-) SSC-Cohesin by physical interaction, acting on RAD21 [Gandhi 2006, PMID 17112726]
- Interacts with: STAG1 (Y2H) [PMID 17145710]; SMC1A (Y2H) [PMID 17145710]; PDS5B [PMID 17113138]; RAD21 (Y2H) [PMID 17112726, 17145710]; SMC3 (Y2H) [PMID 17145710]; STAG2 (Y2H) [PMID 17145710]; XRN1 (Y2H) [PMID 15231747]